Organism: Homo sapiens
Source: UniProt family, family

Members (4):
1. POLA1, POLD1, POLE, REV3L

Category: DNA polymerase type-B